DGA1 (SGD:S000005771)
Organism: Saccharomyces cerevisiae S288C
Type: Gene Ontology causal activity model

Annotated activities:
- DGA1 has diacylglycerol O-acyltransferase activity [direct assay: PMID 20225889]
- DGA1 acts in lipid storage [mutant phenotype: PMID 11751830]
- DGA1 acts in intracellular triglyceride homeostasis [mutant phenotype: PMID 27620384]
- DGA1 acts in triglyceride biosynthetic process [direct assay: PMID 11751830]
- DGA1 acts in ceramide metabolic process [direct assay: PMID 22738231]
Other statements:
- DGA1 (located in endoplasmic reticulum) [high throughput direct assay: PMID 26928762]
- DGA1 (located in lipid droplet) [direct assay: PMID 11751830]
- DGA1 (located in membrane) [match to sequence model: PMID 21321129]